ADA (Homo sapiens): relations recorded in HumanCyc
The pairs below are inferred automatically from reactions and complexes. Any citations are for those, not for the pair itself.

ADA catalyses a step that follows the step catalysed by AHCY [PMID 2596825, 6947796, 12381379, 12590576, 15016824, 18769049]; AHCYL1 [PMID 6947796, 12381379]; AHCYL2 [PMID 6947796, 12381379, 15016824].
ADA catalyses a step that precedes the step catalysed by CPS1 [PMID 6249820, 6947796, 7248316, 12381379]; GLUL [PMID 280136, 3182793, 6947796, 8551033, 9359847, 12381379 and 4 more]; GMPR [PMID 6947796, 12381379]; GMPR2 [PMID 6947796, 12381379]; GNPDA1 [PMID 6947796, 12381379]; GNPDA2 [PMID 6947796, 12381379].